Reaction: S-adenosyl-L-methionine:delta-tocopherol 5-O-methyltransferase
KEGG reaction R07504

Equation
delta-Tocopherol + S-Adenosyl-L-methionine <=> beta-Tocopherol + S-Adenosyl-L-homocysteine

Compounds
- S-Adenosyl-L-methionine (C00019, C15H22N6O5S)
- S-Adenosyl-L-homocysteine (C00021, C14H20N6O5S)
- delta-Tocopherol (C14151, C27H46O2)
- beta-Tocopherol (C14152, C28H48O2)

Substrate-product pairs
- S-Adenosyl-L-methionine / S-Adenosyl-L-homocysteine (RC00003)
- delta-Tocopherol / beta-Tocopherol (RC01662)

Pathways
- Ubiquinone and other terpenoid-quinone biosynthesis (map00130)
- Metabolic pathways (map01100)
- Biosynthesis of secondary metabolites (map01110)
- Biosynthesis of cofactors (map01240)

Modules
- Tocopherol/tocotorienol biosynthesis, homogentisate + phytyl/geranylgeranyl-PP => tocopherol/tocotorienol (M00112)

Enzymes
- tocopherol C-methyltransferase (EC 2.1.1.95)

Orthologs
- tocopherol O-methyltransferase (K05928): Arabidopsis G-TMT

Cross-references
- RHEA: 37994
